A lipid-related gene of Arabidopsis thaliana (LIPID MAPS Proteome Database).

EC Number: 1.14.11.-
Summary: Encodes a gibberellin 20-oxidase.
Cofactor: Name=2-oxoglutarate; Xref=ChEBI:CHEBI:16810; Evidence={ECO:0000250};
Cofactor: Name=Fe(2+); Xref=ChEBI:CHEBI:29033; Evidence={ECO:0000255 PROSITE-ProRule:PRU00805}; Note=Binds 1 Fe(2+) ion per subunit. {ECO:0000255 PROSITE- ProRule:PRU00805};
Cofactor: Name=L-ascorbate; Xref=ChEBI:CHEBI:38290; Evidence={ECO:0000250};
Function: Key oxidase enzyme in the biosynthesis of gibberellin that catalyzes the conversion of GA12 and GA53 to GA9 and GA20 respectively, via a three-step oxidation at C-20 of the GA skeleton. {ECO:0000250}.
Induction: Not controlled by the level of physiologically active gibberellin. {ECO:0000269 PubMed:18069939}.
Pathway: Plant hormone biosynthesis; gibberellin biosynthesis.
Similarity: Belongs to the iron/ascorbate-dependent oxidoreductase family. GA20OX subfamily. {ECO:0000305}.
Similarity: Contains 1 Fe2OG dioxygenase domain. {ECO:0000255 PROSITE-ProRule:PRU00805}.
Tissue Specificity: Expressed in 3-day-old seedlings and siliques. Detected in dry seeds, roots, old leaves and inflorescences. {ECO:0000269 PubMed:18069939}.
GO function: gibberellin 20-oxidase activity (TAS); iron ion binding (IEA)
GO process: gibberellin biosynthetic process (TAS)
Domains: Isopenicillin N synthase; Isopenicillin N synthase-like; Non-haem dioxygenase N-terminal domain; Oxoglutarate/iron-dependent dioxygenase

The entry described above is GA20OX5, gibberellin 20-oxidase 5 (Arabidopsis thaliana).